Cisplatin (part 8 of 8)
Rattus norvegicus, Comparative Toxicogenomics Database, MeSH D002945

- [Cisplatin affects regulation of metabolic process] which results in decreased abundance of Betaine, in Kidney (PMID 31926187)
- [Cisplatin affects regulation of metabolic process] which results in decreased abundance of Choline, in Kidney (PMID 31926187)
- [Cisplatin affects regulation of metabolic process] which results in decreased abundance of cinnamoylglycine, in Urine (PMID 31926187)
- [Cisplatin affects regulation of metabolic process] which results in decreased abundance of Docosahexaenoic Acids, in Kidney (PMID 31926187)
- [Cisplatin affects regulation of metabolic process] which results in decreased abundance of Glutathione, in Kidney (PMID 31926187)
- [Cisplatin affects regulation of metabolic process] which results in decreased abundance of hexanoic acid analog, in Kidney (PMID 31926187)
- [Cisplatin affects regulation of metabolic process] which results in decreased abundance of Hydroxyindoleacetic Acid, in Kidney (PMID 31926187)
- [Cisplatin affects regulation of metabolic process] which results in decreased abundance of Hypoxanthine, in Kidney (PMID 31926187)
- [Cisplatin affects regulation of metabolic process] which results in decreased abundance of indoleacrylic acid, in Kidney (PMID 31926187)
- [Cisplatin affects regulation of metabolic process] which results in decreased abundance of Inosine, in Kidney (PMID 31926187)
- [Cisplatin affects regulation of metabolic process] which results in decreased abundance of isocitric acid, in Kidney (PMID 31926187)
- [Cisplatin affects regulation of metabolic process] which results in decreased abundance of Isoleucine, in Kidney (PMID 31926187)
- [Cisplatin affects regulation of metabolic process] which results in decreased abundance of Lysophosphatidylcholines, in Kidney (PMID 31926187)
- [Cisplatin affects regulation of metabolic process] which results in decreased abundance of Methionine, in Kidney (PMID 31926187)
- [Cisplatin affects regulation of metabolic process] which results in decreased abundance of Niacinamide, in Kidney (PMID 31926187)
- [Cisplatin affects regulation of metabolic process] which results in decreased abundance of nicotinamide-beta-riboside, in Kidney (PMID 31926187)
- [Cisplatin affects regulation of metabolic process] which results in decreased abundance of N-isovalerylalanine, in Kidney (PMID 31926187)
- [Cisplatin affects regulation of metabolic process] which results in decreased abundance of Phenylalanine, in Kidney (PMID 31926187)
- [Cisplatin affects regulation of metabolic process] which results in decreased abundance of phenylpyruvic acid, in Urine (PMID 31926187)
- [Cisplatin affects regulation of metabolic process] which results in decreased abundance of Proline, in Kidney (PMID 31926187)
- [Cisplatin affects regulation of metabolic process] which results in decreased abundance of Riboflavin, in Kidney (PMID 31926187)
- [Cisplatin affects regulation of metabolic process] which results in decreased abundance of Taurine, in Kidney (PMID 31926187)
- [Cisplatin affects regulation of metabolic process] which results in decreased abundance of Thiamine, in Kidney (PMID 31926187)
- [Cisplatin affects regulation of metabolic process] which results in decreased abundance of Tyrosine, in Kidney (PMID 31926187)
- [Cisplatin affects regulation of metabolic process] which results in decreased abundance of ubiquinol, in Urine (PMID 31926187)
- [Cisplatin affects regulation of metabolic process] which results in decreased abundance of Uric Acid, in Urine (PMID 31926187)
- [Cisplatin affects regulation of metabolic process] which results in decreased abundance of Uridine, in Urine (PMID 31926187)
- [Cisplatin affects regulation of metabolic process] which results in decreased abundance of xanthurenic acid, in Urine (PMID 31926187)
- [Cisplatin affects regulation of metabolic process] which results in increased abundance of 11-dehydrocorticosterone, in Kidney (PMID 31926187)
- [Cisplatin affects regulation of metabolic process] which results in increased abundance of 3-hydroxypalmitic acid, in Kidney (PMID 31926187)
- [Cisplatin affects regulation of metabolic process] which results in increased abundance of Acetylcarnitine, in Urine (PMID 31926187)
- [Cisplatin affects regulation of metabolic process] which results in increased abundance of Aconitic Acid, in Urine (PMID 31926187)
- [Cisplatin affects regulation of metabolic process] which results in increased abundance of anthranilic acid, in Urine (PMID 31926187)
- [Cisplatin affects regulation of metabolic process] which results in increased abundance of Arachidonic Acid, in Urine (PMID 31926187)
- [Cisplatin affects regulation of metabolic process] which results in increased abundance of Arachidonic Acid, in Kidney (PMID 31926187)
- [Cisplatin affects regulation of metabolic process] which results in increased abundance of arsenosugar, in Kidney (PMID 31926187)
- [Cisplatin affects regulation of metabolic process] which results in increased abundance of Betaine, in Urine (PMID 31926187)
- [Cisplatin affects regulation of metabolic process] which results in increased abundance of Corticosterone, in Kidney (PMID 31926187)
- [Cisplatin affects regulation of metabolic process] which results in increased abundance of Diphosphates, in Urine (PMID 31926187)
- [Cisplatin affects regulation of metabolic process] which results in increased abundance of Docosahexaenoic Acids, in Urine (PMID 31926187)
- [Cisplatin affects regulation of metabolic process] which results in increased abundance of Glutamic Acid, in Urine (PMID 31926187)
- [Cisplatin affects regulation of metabolic process] which results in increased abundance of glutaurine, in Urine (PMID 31926187)
- [Cisplatin affects regulation of metabolic process] which results in increased abundance of Glycerylphosphorylcholine, in Kidney (PMID 31926187)
- [Cisplatin affects regulation of metabolic process] which results in increased abundance of hexanoic acid analog, in Urine (PMID 31926187)
- [Cisplatin affects regulation of metabolic process] which results in increased abundance of indoleacrylic acid, in Urine (PMID 31926187)
- [Cisplatin affects regulation of metabolic process] which results in increased abundance of isocitric acid, in Urine (PMID 31926187)
- [Cisplatin affects regulation of metabolic process] which results in increased abundance of Isoleucine, in Urine (PMID 31926187)
- [Cisplatin affects regulation of metabolic process] which results in increased abundance of Ketoglutaric Acids, in Urine (PMID 31926187)
- [Cisplatin affects regulation of metabolic process] which results in increased abundance of lauric acid, in Kidney (PMID 31926187)
- [Cisplatin affects regulation of metabolic process] which results in increased abundance of Linoleic Acid, in Kidney (PMID 31926187)
- [Cisplatin affects regulation of metabolic process] which results in increased abundance of Lysine, in Urine (PMID 31926187)
- [Cisplatin affects regulation of metabolic process] which results in increased abundance of Methionine, in Urine (PMID 31926187)
- [Cisplatin affects regulation of metabolic process] which results in increased abundance of N-Acetylneuraminic Acid, in Urine (PMID 31926187)
- [Cisplatin affects regulation of metabolic process] which results in increased abundance of Palmitic Acid, in Urine (PMID 31926187)
- [Cisplatin affects regulation of metabolic process] which results in increased abundance of Palmitoylcarnitine, in Kidney (PMID 31926187)
- [Cisplatin affects regulation of metabolic process] which results in increased abundance of phenylacetylglycine, in Urine (PMID 31926187)
- [Cisplatin affects regulation of metabolic process] which results in increased abundance of phenylacetylglycine analog, in Urine (PMID 31926187)
- [Cisplatin affects regulation of metabolic process] which results in increased abundance of Phenylalanine, in Urine (PMID 31926187)
- [Cisplatin affects regulation of metabolic process] which results in increased abundance of Phosphocreatine, in Urine (PMID 31926187)
- [Cisplatin affects regulation of metabolic process] which results in increased abundance of propionylcarnitine, in Kidney (PMID 31926187)
- [Cisplatin affects regulation of metabolic process] which results in increased abundance of Pyrrolidonecarboxylic Acid, in Urine (PMID 31926187)
- [Cisplatin affects regulation of metabolic process] which results in increased abundance of Sphingosine, in Kidney (PMID 31926187)
- [Cisplatin affects regulation of metabolic process] which results in increased abundance of Succinic Acid, in Kidney (PMID 31926187)
- [Cisplatin affects regulation of metabolic process] which results in increased abundance of Taurine, in Urine (PMID 31926187)
- [Cisplatin affects regulation of metabolic process] which results in increased abundance of tetrahydrocorticosterone metabolite, in Urine (PMID 31926187)
- [Cisplatin affects regulation of metabolic process] which results in increased abundance of trimethyllysine, in Urine (PMID 31926187)
- [Cisplatin affects regulation of metabolic process] which results in increased abundance of Tryptophan, in Urine (PMID 31926187)
- [Cisplatin affects regulation of metabolic process] which results in increased abundance of Tyrosine, in Urine (PMID 31926187)
- acetovanillone inhibits the reaction [Cisplatin affects regulation of mitochondrial membrane potential], in Heart, Mitochondria (PMID 24291008)
- Cisplatin affects regulation of mitochondrial membrane potential, in Heart, Mitochondria (PMID 24291008)
- Cisplatin affects regulation of mitochondrial membrane potential, in Embryo, Mammalian, Ganglia, Spinal, Neurons, Cells, Cultured, Mitochondria, Mitochondrial Membranes (PMID 18809400)
- Thioctic Acid inhibits the reaction [Cisplatin affects regulation of mitochondrial membrane potential], in Embryo, Mammalian, Ganglia, Spinal, Neurons, Cells, Cultured, Mitochondria, Mitochondrial Membranes (PMID 18809400)
- Cisplatin affects regulation of nucleus size, in Kidney Tubules, Epithelial Cells (PMID 39102946)
- Cisplatin results in increased regulation of organ growth, in Kidney (PMID 12815610)
- Cisplatin results in increased release of cytochrome c from mitochondria, in Liver, Mitochondria (PMID 33393703)
- [epigallocatechin gallate co-treated with coenzyme Q10] inhibits the reaction [Cisplatin results in increased release of cytochrome c from mitochondria], in Liver, Mitochondria (PMID 33393703)
- Cisplatin affects response to auditory stimulus, in Brain Stem (PMID 39608515)
- Cisplatin results in decreased response to auditory stimulus, in Ear (PMID 33631298)
- Lithium Chloride inhibits the reaction [Cisplatin affects response to auditory stimulus], in Brain Stem (PMID 39608515)
- ursodoxicoltaurine inhibits the reaction [Cisplatin results in decreased response to auditory stimulus], in Ear (PMID 33631298)
- 6-methoxyflavone inhibits the reaction [Cisplatin results in decreased response to heat], in Foot (PMID 28962077)
- Cisplatin results in decreased response to heat, in Foot (PMID 28962077)
- Gabapentin inhibits the reaction [Cisplatin results in decreased response to heat], in Foot (PMID 28962077)
- Cisplatin results in decreased seminiferous tubule development, in Seminiferous Tubules (PMID 37915485)
- rhoifolin inhibits the reaction [Cisplatin results in decreased seminiferous tubule development], in Seminiferous Tubules (PMID 37915485)
- 5-aminoisoquinoline inhibits the reaction [[Cisplatin affects sodium ion homeostasis] which results in increased abundance of Sodium], in Plasma (PMID 29599129)
- Cisplatin affects sodium ion homeostasis, in Plasma (PMID 29599129)
- [Cisplatin affects sodium ion homeostasis] which results in increased abundance of Sodium, in Plasma (PMID 29599129)
- Cisplatin results in decreased spermatid development, in Testis, Spermatids (PMID 37915485)
- rhoifolin inhibits the reaction [Cisplatin results in decreased spermatid development], in Testis, Spermatids (PMID 37915485)
- 2-tert-butylhydroquinone inhibits the reaction [Cisplatin affects spermatogenesis], in Testis, Spermatozoa (PMID 32565124)
- Cisplatin affects spermatogenesis, in Testis, Spermatozoa (PMID 32565124)
- Cisplatin results in decreased spermatogenesis, in Testis (PMID 32621855, 36122812)
- Cisplatin results in decreased spermatogenesis, in Epididymis (PMID 33757793, 34047436)
- Cisplatin results in decreased spermatogenesis, in Testis, Spermatozoa (PMID 37915485)
- rhoifolin inhibits the reaction [Cisplatin results in decreased spermatogenesis], in Testis, Spermatozoa (PMID 37915485)
- Rivaroxaban inhibits the reaction [Cisplatin results in decreased spermatogenesis], in Testis (PMID 36122812)
- Roflumilast inhibits the reaction [Cisplatin results in decreased spermatogenesis], in Epididymis (PMID 33757793)
- Tadalafil inhibits the reaction [Cisplatin results in decreased spermatogenesis], in Testis (PMID 32621855)
- tranilast inhibits the reaction [Cisplatin results in decreased spermatogenesis], in Epididymis (PMID 34047436)
- zinc protoporphyrin inhibits the reaction [Tadalafil inhibits the reaction [Cisplatin results in decreased spermatogenesis]], in Testis (PMID 32621855)
- Cisplatin results in increased sperm flagellum, in Testis, Sperm Tail (PMID 37915485)
- rhoifolin inhibits the reaction [Cisplatin results in increased sperm flagellum], in Testis, Sperm Tail (PMID 37915485)
- Cisplatin results in increased sperm head, in Testis, Sperm Head (PMID 37915485)
- rhoifolin inhibits the reaction [Cisplatin results in increased sperm head], in Testis, Sperm Head (PMID 37915485)
- Cisplatin results in increased sperm midpiece, in Testis, Sperm Midpiece (PMID 37915485)
- rhoifolin inhibits the reaction [Cisplatin results in increased sperm midpiece], in Testis, Sperm Midpiece (PMID 37915485)
- 2-tert-butylhydroquinone inhibits the reaction [Cisplatin results in decreased sperm motility], in Testis, Germ Cells (PMID 32565124)
- Cisplatin results in decreased sperm motility, in Testis, Germ Cells (PMID 32565124)
- Cisplatin results in decreased sperm motility, in Epididymis (PMID 33757793)
- Roflumilast inhibits the reaction [Cisplatin results in decreased sperm motility], in Epididymis (PMID 33757793)
- Cisplatin results in decreased succinate dehydrogenase (ubiquinone) activity, in Liver, Mitochondria (PMID 33393703)
- [epigallocatechin gallate co-treated with coenzyme Q10] inhibits the reaction [Cisplatin results in decreased succinate dehydrogenase (ubiquinone) activity], in Liver, Mitochondria (PMID 33393703)
- 2-tert-butylhydroquinone inhibits the reaction [Cisplatin results in decreased superoxide dismutase activity], in Testis (PMID 32565124)
- 2-tert-butylhydroquinone inhibits the reaction [Cisplatin results in decreased superoxide dismutase activity], in Epididymis (PMID 32565124)
- 3-methyladenine inhibits the reaction [Berberine inhibits the reaction [Cisplatin results in decreased superoxide dismutase activity]], in Kidney (PMID 39645019)
- 7-hydroxycoumarin inhibits the reaction [Cisplatin results in decreased superoxide dismutase activity], in Kidney (PMID 33522649)
- acetovanillone inhibits the reaction [Cisplatin results in decreased superoxide dismutase activity], in Heart, Mitochondria (PMID 24291008)
- Berberine inhibits the reaction [Cisplatin results in decreased superoxide dismutase activity], in Kidney (PMID 39645019)
- Cisplatin results in decreased superoxide dismutase activity, in Heart, Mitochondria (PMID 24291008)
- Cisplatin results in decreased superoxide dismutase activity, in Kidney Cortex (PMID 24239945)
- Cisplatin results in decreased superoxide dismutase activity, in Kidney (PMID 24632086, 25737657, 26612654)
- Cisplatin results in decreased superoxide dismutase activity, in Liver (PMID 28371137, 33832332, 34151639)
- Cisplatin results in decreased superoxide dismutase activity, in Testis (PMID 32565124, 34047436, 36122812)
- Cisplatin results in decreased superoxide dismutase activity, in Epididymis (PMID 32565124)
- Cisplatin results in decreased superoxide dismutase activity, in Ovary (PMID 33587916)
- Cisplatin results in decreased superoxide dismutase activity, in Uterus (PMID 33587916)
- Cisplatin results in decreased superoxide dismutase activity, in Liver, Mitochondria (PMID 33393703)
- Cisplatin results in decreased superoxide dismutase activity, in Serum (PMID 36270770)
- cyclo(Trp-Asp-Pro-Val-Leu) inhibits the reaction [Cisplatin results in decreased superoxide dismutase activity], in Kidney (PMID 24632086)
- [epigallocatechin gallate co-treated with coenzyme Q10] inhibits the reaction [Cisplatin results in decreased superoxide dismutase activity], in Liver, Mitochondria (PMID 33393703)
- ferulic acid inhibits the reaction [Cisplatin results in decreased superoxide dismutase activity], in Serum (PMID 36270770)
- GHRL protein inhibits the reaction [Cisplatin results in decreased superoxide dismutase activity], in Liver (PMID 34151639)
- Grape Seed Proanthocyanidins inhibits the reaction [Cisplatin results in decreased superoxide dismutase activity], in Liver (PMID 28371137)
- Linagliptin inhibits the reaction [Cisplatin results in decreased superoxide dismutase activity], in Kidney (PMID 39102946)
- naringin inhibits the reaction [Cisplatin results in decreased superoxide dismutase activity], in Kidney (PMID 26612654)
- Omeprazole inhibits the reaction [Cisplatin results in decreased superoxide dismutase activity], in Kidney (PMID 30452898)
- Quercetin inhibits the reaction [Cisplatin results in decreased superoxide dismutase activity], in Kidney (PMID 25737657)
- Resveratrol inhibits the reaction [Cisplatin results in decreased superoxide dismutase activity], in Ovary (PMID 33587916)
- Resveratrol inhibits the reaction [Cisplatin results in decreased superoxide dismutase activity], in Uterus (PMID 33587916)
- Rivaroxaban inhibits the reaction [Cisplatin results in decreased superoxide dismutase activity], in Testis (PMID 36122812)
- theaflavin inhibits the reaction [Cisplatin results in decreased superoxide dismutase activity], in Kidney (PMID 39978533)
- thymoquinone inhibits the reaction [Cisplatin results in decreased superoxide dismutase activity], in Liver (PMID 33832332)
- tranilast inhibits the reaction [Cisplatin results in decreased superoxide dismutase activity], in Testis (PMID 34047436)
- Ursolic Acid inhibits the reaction [Cisplatin results in decreased superoxide dismutase activity], in Kidney (PMID 34569348)
- Venlafaxine Hydrochloride inhibits the reaction [Cisplatin results in decreased superoxide dismutase activity], in Kidney (PMID 29852128)
- 2-tert-butylhydroquinone inhibits the reaction [[Cisplatin affects testosterone biosynthetic process] which results in decreased abundance of Testosterone], in Body Regions (PMID 32565124)
- Cisplatin affects testosterone biosynthetic process, in Body Regions (PMID 32565124)
- Cisplatin affects testosterone biosynthetic process, in Serum (PMID 33757793, 34047436, 36122812)
- [Cisplatin affects testosterone biosynthetic process] which results in decreased abundance of Testosterone, in Body Regions (PMID 32565124)
- [Cisplatin affects testosterone biosynthetic process] which results in decreased abundance of Testosterone, in Serum (PMID 33757793, 34047436, 36122812)
- Rivaroxaban inhibits the reaction [[Cisplatin affects testosterone biosynthetic process] which results in decreased abundance of Testosterone], in Serum (PMID 36122812)
- Roflumilast inhibits the reaction [[Cisplatin affects testosterone biosynthetic process] which results in decreased abundance of Testosterone], in Serum (PMID 33757793)
- tranilast inhibits the reaction [[Cisplatin affects testosterone biosynthetic process] which results in decreased abundance of Testosterone], in Serum (PMID 34047436)
- Cisplatin results in decreased thioredoxin-disulfide reductase activity, in Liver (PMID 33832332)
- thymoquinone inhibits the reaction [Cisplatin results in decreased thioredoxin-disulfide reductase activity], in Liver (PMID 33832332)
- Cisplatin results in increased tissue regeneration, in Kidney Tubules (PMID 28321044)
- Cisplatin affects triglyceride metabolic process, in Blood (PMID 32860823)
- Cisplatin affects triglyceride metabolic process, in Liver (PMID 32860823)
- [Cisplatin affects triglyceride metabolic process] which results in increased abundance of Triglycerides, in Blood (PMID 32860823)
- [Cisplatin affects triglyceride metabolic process] which results in increased abundance of Triglycerides, in Liver (PMID 32860823)
- diphenyldiselenide inhibits the reaction [[Cisplatin affects triglyceride metabolic process] which results in increased abundance of Triglycerides], in Blood (PMID 32860823)
- diphenyldiselenide inhibits the reaction [[Cisplatin affects triglyceride metabolic process] which results in increased abundance of Triglycerides], in Liver (PMID 32860823)
- ebselen inhibits the reaction [[Cisplatin affects triglyceride metabolic process] which results in increased abundance of Triglycerides], in Blood (PMID 32860823)
- ebselen inhibits the reaction [[Cisplatin affects triglyceride metabolic process] which results in increased abundance of Triglycerides], in Liver (PMID 32860823)
- Cisplatin results in decreased ubiquinol-cytochrome-c reductase activity, in Liver, Mitochondria (PMID 33393703)
- [epigallocatechin gallate co-treated with coenzyme Q10] inhibits the reaction [Cisplatin results in decreased ubiquinol-cytochrome-c reductase activity], in Liver, Mitochondria (PMID 33393703)
- bisphenol A diglycidyl ether inhibits the reaction [sinapinic acid inhibits the reaction [Cisplatin results in decreased urate catabolic process]], in Serum, Urine (PMID 32742113)
- Cisplatin results in decreased urate catabolic process, in Serum, Urine (PMID 32742113)
- sinapinic acid inhibits the reaction [Cisplatin results in decreased urate catabolic process], in Serum, Urine (PMID 32742113)
- 7-hydroxycoumarin inhibits the reaction [[Cisplatin affects urate metabolic process] which results in increased abundance of Uric Acid], in Serum (PMID 33522649)
- Cisplatin affects urate metabolic process, in Plasma (PMID 23649842, 30125553)
- Cisplatin affects urate metabolic process, in Serum (PMID 33522649, 34569348)
- [Cisplatin affects urate metabolic process] which results in increased abundance of Uric Acid, in Serum (PMID 33522649, 34569348)
- Cisplatin results in decreased urate metabolic process, in Serum (PMID 28902463, 31926187, 32777238)
- Cisplatin results in decreased urate metabolic process, in Plasma (PMID 28414026, 30682439)
- Cisplatin results in decreased urate metabolic process, in Blood (PMID 30291731)
- [Cisplatin results in decreased urate metabolic process] which results in increased abundance of Urea, in Serum (PMID 28902463, 31926187, 32777238)
- [Cisplatin results in decreased urate metabolic process] which results in increased abundance of Urea, in Plasma (PMID 28414026, 30682439)
- [Cisplatin results in decreased urate metabolic process] which results in increased abundance of Urea, in Blood (PMID 30291731)
- formononetin inhibits the reaction [Cisplatin results in decreased urate metabolic process], in Plasma (PMID 28414026)
- formononetin inhibits the reaction [[Cisplatin results in decreased urate metabolic process] which results in increased abundance of Urea], in Plasma (PMID 28414026)
- montelukast inhibits the reaction [Cisplatin results in decreased urate metabolic process], in Serum (PMID 28902463)
- montelukast inhibits the reaction [[Cisplatin results in decreased urate metabolic process] which results in increased abundance of Urea], in Serum (PMID 28902463)
- Pentoxifylline inhibits the reaction [Cisplatin results in decreased urate metabolic process], in Serum (PMID 32777238)
- Pentoxifylline inhibits the reaction [[Cisplatin results in decreased urate metabolic process] which results in increased abundance of Urea], in Serum (PMID 32777238)
- pifithrin inhibits the reaction [Cisplatin results in decreased urate metabolic process], in Plasma (PMID 28414026)
- pifithrin inhibits the reaction [[Cisplatin results in decreased urate metabolic process] which results in increased abundance of Urea], in Plasma (PMID 28414026)
- Ursolic Acid inhibits the reaction [[Cisplatin affects urate metabolic process] which results in increased abundance of Uric Acid], in Serum (PMID 34569348)
- 2-benzylidene-4-phenyl-1,3-diselenole inhibits the reaction [Cisplatin affects urea metabolic process], in Plasma (PMID 23229315)
- 5-aminoisoquinoline inhibits the reaction [[Cisplatin affects urea metabolic process] which results in increased abundance of Urea], in Plasma (PMID 29599129)
- [Arsenic Trioxide co-treated with Curcumin] inhibits the reaction [[Cisplatin affects urea metabolic process] which results in increased abundance of Urea], in Urine (PMID 31612257)
- [Arsenic Trioxide co-treated with Curcumin] inhibits the reaction [[Cisplatin affects urea metabolic process] which results in increased abundance of Urea], in Serum (PMID 31612257)
- Arsenic Trioxide inhibits the reaction [[Cisplatin affects urea metabolic process] which results in increased abundance of Urea], in Serum (PMID 31612257)
- Arsenic Trioxide inhibits the reaction [[Cisplatin affects urea metabolic process] which results in increased abundance of Urea], in Urine (PMID 31612257)
- Cisplatin affects urea metabolic process, in Plasma (PMID 23229315, 29599129)
- Cisplatin affects urea metabolic process, in Serum (PMID 31612257)
- Cisplatin affects urea metabolic process, in Urine (PMID 31612257)
- [Cisplatin affects urea metabolic process] which results in increased abundance of Urea, in Serum (PMID 31612257)
- [Cisplatin affects urea metabolic process] which results in increased abundance of Urea, in Urine (PMID 31612257)
- [Cisplatin affects urea metabolic process] which results in increased abundance of Urea, in Plasma (PMID 29599129)
- Curcumin inhibits the reaction [[Cisplatin affects urea metabolic process] which results in increased abundance of Urea], in Serum (PMID 31612257)
- Curcumin inhibits the reaction [[Cisplatin affects urea metabolic process] which results in increased abundance of Urea], in Urine (PMID 31612257)
- Curcumin promotes the reaction [Arsenic Trioxide inhibits the reaction [[Cisplatin affects urea metabolic process] which results in increased abundance of Urea]], in Serum (PMID 31612257)
- Amlodipine inhibits the reaction [Cisplatin results in increased vasoconstriction], in Kidney (PMID 19673932)
- Cisplatin results in increased vasoconstriction, in Kidney (PMID 19673932)
- Cisplatin affects vitamin A metabolic process, in Liver (PMID 30368973)
- [Cisplatin affects vitamin A metabolic process] which results in decreased abundance of Vitamin A, in Liver (PMID 30368973)
- Cisplatin results in decreased vitamin E biosynthetic process, in Kidney (PMID 25737657)
- Quercetin inhibits the reaction [Cisplatin results in decreased vitamin E biosynthetic process], in Kidney (PMID 25737657)
- Cisplatin affects vitamin E metabolic process, in Liver (PMID 30368973)
- [Cisplatin affects vitamin E metabolic process] which results in decreased abundance of Vitamin E, in Liver (PMID 30368973)
- [Gabapentin co-treated with Cisplatin] affects walking behavior, in Foot (PMID 28962077)
- Cisplatin results in decreased wound healing, spreading of cells, in Kidney Tubules, Cell Line (PMID 32418911)
- Omeprazole inhibits the reaction [Cisplatin results in decreased wound healing, spreading of cells], in Kidney Tubules, Cell Line (PMID 32418911)
- Cisplatin results in decreased xenobiotic transmembrane transport, in Kidney (PMID 28414026)
- [Cisplatin results in decreased xenobiotic transmembrane transport] which results in decreased uptake of Metformin, in Kidney (PMID 28414026)
- formononetin promotes the reaction [Cisplatin results in decreased xenobiotic transmembrane transport], in Kidney (PMID 28414026)
- formononetin promotes the reaction [[Cisplatin results in decreased xenobiotic transmembrane transport] which results in decreased uptake of Metformin], in Kidney (PMID 28414026)
- [formononetin results in decreased xenobiotic transmembrane transport] which results in decreased abundance of Cisplatin, in Kidney (PMID 28414026)
- Cisplatin results in decreased zinc ion homeostasis, in Kidney (PMID 25382014)
- [Cisplatin results in decreased zinc ion homeostasis] which results in decreased abundance of Zinc, in Kidney (PMID 25382014)
- coenzyme Q10 inhibits the reaction [Cisplatin results in decreased zinc ion homeostasis], in Kidney (PMID 25382014)
- coenzyme Q10 inhibits the reaction [[Cisplatin results in decreased zinc ion homeostasis] which results in decreased abundance of Zinc], in Kidney (PMID 25382014)
- [epigallocatechin gallate co-treated with coenzyme Q10] inhibits the reaction [Cisplatin results in decreased zinc ion homeostasis], in Kidney (PMID 25382014)
- [epigallocatechin gallate co-treated with coenzyme Q10] inhibits the reaction [[Cisplatin results in decreased zinc ion homeostasis] which results in decreased abundance of Zinc], in Kidney (PMID 25382014)
- epigallocatechin gallate inhibits the reaction [Cisplatin results in decreased zinc ion homeostasis], in Kidney (PMID 25382014)
- epigallocatechin gallate inhibits the reaction [[Cisplatin results in decreased zinc ion homeostasis] which results in decreased abundance of Zinc], in Kidney (PMID 25382014)
